Organism: Homo sapiens
Source: miRTarBase
Content: experimentally tested microRNA to target interactions; genes are those of the organism named

Repressed targets with strong evidence (8):
- BCL2 (BCL2 apoptosis regulator): Luciferase reporter assay, qRT-PCR, Western blot, Reporter assay;Western blot;Other (site UCUGUAUUAACUUUGGAAUGUAC, ACAUGUUAGAAGCAAUGAAUGUA); FACS, Immunohistochemistry, Luciferase reporter assay, qRT-PCR, Western blot (site UCUGUAUUAACUUUGGAAUGUAC, ACAUGUUAGAAGCAAUGAAUGUA); PMID 20162574, 22207524
- HRAS (HRas proto-oncogene, GTPase): FACS, Immunohistochemistry, Luciferase reporter assay, qRT-PCR, Western blot (site GUUUGUCAUCCCUGAUGAAUGUA, UAACAUGUUUACCUGGAAUGUAU); PMID 22207524
- IRS2 (insulin receptor substrate 2): ELISA, Luciferase reporter assay, qRT-PCR, Western blotting (site AUUGCAAGACAAAGUUGAAUGUA); PMID 34155619
- MALT1 (MALT1 paracaspase): Luciferase reporter assay, Microarray, Next Generation Sequencing (NGS), qRT-PCR, Western blot; PMID 28286260
- MEG3 (maternally expressed 3): Luciferase reporter assay, qRT-PCR, Western blot (site 5'GAUGUCCUGAAUGGAAGGAU3'); PMID 26253106
- MGMT (O-6-methylguanine-DNA methyltransferase): Luciferase reporter assay, qRT-PCR, Western blot (site TTGTAGGTAGGATGACGTG); Luciferase reporter assay; Microarray, qRT-PCR, Western blot; PMID 22570426, 23340988, 27057640
- NCALD (neurocalcin delta): Luciferase reporter assay, Western blotting, qRT-PCR (site guaagaCAACUAUAAUGAAUGUC); PMID 35014676
- RAP1B (RAP1B, member of RAS oncogene family): Immunofluorescence, Luciferase reporter assay, qRT-PCR, Western blot (site CGAGUACUGUGGAUGUGAAUGUG, UAAUUACUUGCCACUUGAAUGUG); PMID 24573637

Weak evidence from CLASH, PMID 23622248 (22):
- PBX2 (PBX homeobox 2)
- BORA (BORA aurora kinase A activator)
- EP300 (EP300 lysine acetyltransferase)
- DHRS4 (dehydrogenase/reductase 4)
- FCHO2 (FCH and mu domain containing endocytic adaptor 2)
- CNOT9 (CCR4-NOT transcription complex subunit 9)
- NRDC (nardilysin convertase)
- ENO1 (enolase 1)
- HMGB1 (high mobility group box 1)
- H3C4 (H3 clustered histone 4)
- MGRN1 (mahogunin ring finger 1)
- CTC1 (CST telomere replication complex component 1)
- RPS14 (ribosomal protein S14)
- PGAM1 (phosphoglycerate mutase 1)
- HSP90AB1 (heat shock protein 90 alpha family class B member 1)
- ARID3B (AT-rich interaction domain 3B)
- PDHX (pyruvate dehydrogenase complex component X)
- MT-ATP6 (mitochondrially encoded ATP synthase 6)
- FAM241B (family with sequence similarity 241 member B)
- C20orf173 (chromosome 20 open reading frame 173)
- NID2 (nidogen 2)
- GAB1 (GRB2 associated binding protein 1)

Weak evidence from HITS-CLIP, PMID 19536157 (14):
CENPO EN2 FAM13A KLHL24 LAPTM4B MARCHF4 PARD6B PDK3 PNKD RLIM RNF187 VCAM1 ZNF449 ZNF597

Weak evidence from HITS-CLIP, PMID 21572407 (1):
- RSBN1L (round spermatid basic protein 1 like)

Weak evidence from HITS-CLIP, PMID 22473208 (129):
- ACYP1 (acylphosphatase 1)
- AFF4 (ALF transcription elongation factor 4)
- ALDH9A1 (aldehyde dehydrogenase 9 family member A1)
- APOL6 (apolipoprotein L6)
- ARRB2 (arrestin beta 2)
- ARRDC3 (arrestin domain containing 3)
- ASB1 (ankyrin repeat and SOCS box containing 1)
- ATG2B (autophagy related 2B)
- ATM (ATM serine/threonine kinase)
- ATP2B1 (ATPase plasma membrane Ca2+ transporting 1)
- BAZ2A (bromodomain adjacent to zinc finger domain 2A)
- BLOC1S2 (biogenesis of lysosomal organelles complex 1 subunit 2)
- BMPR2 (bone morphogenetic protein receptor type 2)
- C2orf69 (chromosome 2 open reading frame 69)
- CARM1 (coactivator associated arginine methyltransferase 1)
- CCDC88C (coiled-coil and HOOK domain protein 88C)
- CCL22 (C-C motif chemokine ligand 22)
- CCNK (cyclin K)
- CCNQ (cyclin Q)
- CDC50A (cell division cycle 50 P4-ATPase accessory subunit A)
- CHCHD7 (coiled-coil-helix-coiled-coil-helix domain containing 7)
- CHD9 (chromodomain helicase DNA binding protein 9)
- CLCC1 (chloride channel CLIC like 1)
- CPEB4 (cytoplasmic polyadenylation element binding protein 4)
- CPOX (coproporphyrinogen oxidase)
- CUL5 (cullin 5)
- DAZAP2 (DAZ associated protein 2)
- DDX52 (DExD-box helicase 52)
- DRAM1 (DNA damage regulated autophagy modulator 1)
- DUSP5 (dual specificity phosphatase 5)
- DYNC1LI2 (dynein cytoplasmic 1 light intermediate chain 2)
- EED (embryonic ectoderm development)
- EFCAB14 (EF-hand calcium binding domain 14)
- EMSY (EMSY transcriptional repressor, BRCA2 interacting)
- EPS15 (epidermal growth factor receptor pathway substrate 15)
- FBXO11 (F-box protein 11)
- FHIP1B (FHF complex subunit HOOK interacting protein 1B)
- FNDC3B (fibronectin type III domain containing 3B)
- FSD1L (fibronectin type III and SPRY domain containing 1 like)
- G3BP2 (G3BP stress granule assembly factor 2)
- GIGYF1 (GRB10 interacting GYF protein 1)
- GK5 (glycerol kinase 5)
- GNS (glucosamine (N-acetyl)-6-sulfatase)
- GOLGA1 (golgin A1)
- GOLGA8B (golgin A8 family member B)
- GOT1 (glutamic-oxaloacetic transaminase 1)
- GRK2 (G protein-coupled receptor kinase 2)
- GSKIP (GSK3B interacting protein)
- HECW2 (HECT, C2 and WW domain containing E3 ubiquitin protein ligase 2)
- HIGD2A (HIG1 hypoxia inducible domain family member 2A)
- IL1A (interleukin 1 alpha)
- INCENP (inner centromere protein)
- INO80D (INO80 complex subunit D)
- IPO5 (importin 5)
- KDM5A (lysine demethylase 5A)
- KIF2C (kinesin family member 2C)
- KIF3B (kinesin family member 3B)
- KLHL15 (kelch like family member 15)
- KMT2E (lysine methyltransferase 2E (inactive))
- KPNA1 (karyopherin subunit alpha 1)
- LBR (lamin B receptor)
- LMAN1 (lectin, mannose binding 1)
- LONRF1 (LON peptidase N-terminal domain and ring finger 1)
- LPCAT1 (lysophosphatidylcholine acyltransferase 1)
- LRRC8D (leucine rich repeat containing 8 VRAC subunit D)
- MAP3K3 (mitogen-activated protein kinase kinase kinase 3)
- MIDEAS (mitotic deacetylase associated SANT domain protein)
- MTUS1 (microtubule associated scaffold protein 1)
- MTX3 (metaxin 3)
- NAA50 (N-alpha-acetyltransferase 50, NatE catalytic subunit)
- NCAPG (non-SMC condensin I complex subunit G)
- NCOA3 (nuclear receptor coactivator 3)
- NHLRC3 (NHL repeat containing 3)
- NIN (ninein)
- NMT2 (N-myristoyltransferase 2)
- NR6A1 (nuclear receptor subfamily 6 group A member 1)
- OSBPL3 (oxysterol binding protein like 3)
- PALS1 (protein associated with LIN7 1, MAGUK p55 family member)
- PBRM1 (polybromo 1)
- PEBP1 (phosphatidylethanolamine binding protein 1)
- PER2 (period circadian regulator 2)
- PGAP1 (post-GPI attachment to proteins inositol deacylase 1)
- PHC3 (polyhomeotic homolog 3)
- PMAIP1 (phorbol-12-myristate-13-acetate-induced protein 1)
- PNRC2 (proline rich nuclear receptor coactivator 2)
- PRKCD (protein kinase C delta)
- PRRC2C (proline rich coiled-coil 2C)
- PSME3IP1 (proteasome activator subunit 3 interacting protein 1)
- PURB (purine rich element binding protein B)
- RAB2B (RAB2B, member RAS oncogene family)
- RAN (RAN, member RAS oncogene family)
- RCOR1 (REST corepressor 1)
- RESF1 (retroelement silencing factor 1)
- RGS16 (regulator of G protein signaling 16)
- RHOG (ras homolog family member G)
- RLF (RLF zinc finger)
- RP2 (RP2 activator of ARL3 GTPase)
- SHOC2 (SHOC2 leucine rich repeat scaffold protein)
- SIPA1L1 (signal induced proliferation associated 1 like 1)
- SLC10A7 (solute carrier family 10 member 7)
- SLC19A2 (solute carrier family 19 member 2)
- SLC25A37 (solute carrier family 25 member 37)
- SLC38A2 (solute carrier family 38 member 2)
- SLC7A1 (solute carrier family 7 member 1)
- SMCR8 (SMCR8-C9orf72 complex subunit)
- SORT1 (sortilin 1)
- SRGN (serglycin)
- SSX2IP (SSX family member 2 interacting protein)
- STAG1 (STAG1 cohesin complex component)
- STX2 (syntaxin 2)
- TBC1D13 (TBC1 domain family member 13)
- TBC1D7 (TBC1 domain family member 7)
- TBL1XR1 (TBL1X/Y related 1)
- TENT4B (terminal nucleotidyltransferase 4B)
- TFRC (transferrin receptor)
- TMF1 (TATA element modulatory factor 1)
- TNRC6B (trinucleotide repeat containing adaptor 6B)
- TSG101 (tumor susceptibility 101)
- TTPAL (alpha tocopherol transfer protein like)
- TUBB (tubulin beta class I)
- ULK1 (unc-51 like autophagy activating kinase 1)
- WASHC5 (WASH complex subunit 5)
- ZBTB33 (zinc finger and BTB domain containing 33)
- ZBTB4 (zinc finger and BTB domain containing 4)
- ZFP36L1 (ZFP36 like 1 zinc finger CCCH-type)
- ZFP36L2 (ZFP36 like 2 zinc finger CCCH-type)
- ZNF121 (zinc finger protein 121)
- ZNF136 (zinc finger protein 136)
- ZNF664 (zinc finger protein 664)

Weak evidence from HITS-CLIP, PMID 23313552 (7):
- ADAM17 (ADAM metallopeptidase domain 17)
- LDLR (low density lipoprotein receptor)
- PDIA6 (protein disulfide isomerase family A member 6)
- RNMT (RNA guanine-7 methyltransferase)
- TEF (TEF transcription factor, PAR bZIP family member)
- TOPBP1 (DNA topoisomerase II binding protein 1)
- ZNF253 (zinc finger protein 253)

Weak evidence from HITS-CLIP, PMID 23824327 (19):
AP3M2, AP5M1, ATXN7, ELK4, ETS1, HFM1, MEAK7, PTBP3, PTGR3, RBM25, RPS6KA3, SCN8A, SLC35G3, SPTLC3, UNC5B, WDR72, ZC3HAV1L, ZNF556, ZNF829

Weak evidence from HITS-CLIP, PMID 27418678 (2):
HNRNPH1, WDFY3

Weak evidence from PAR-CLIP, PMID 20371350 (12):
ZNF23 ZNF616 ZNF415 OTUD1 GTPBP3 ZNF268 ID4 IRAK1BP1 TUBB2A ZNF846 SUV39H2 FAM3C

Weak evidence from PAR-CLIP, PMID 21572407 (25):
MRPL34 ZNF266 TMCC1 RNF6 FOXL1 SCAMP2 ZNF780B CSNK1A1 ZNF107 SPIRE1 PLPP3 HMGA2 FKBP1A ZNF844 CHMP2B SLC35G2 LCLAT1 ARF6 PTPDC1 ARSJ KRABD4 DDIT4 ZNF439 CCNG1 NCOA7

Weak evidence from PAR-CLIP, PMID 22012620 (7):
- ATP8B1 (ATPase phospholipid transporting 8B1)
- GJB7 (gap junction protein beta 7)
- HEPHL1 (hephaestin like 1)
- PHOX2B (paired like homeobox 2B)
- XPNPEP3 (X-prolyl aminopeptidase 3)
- ZDHHC15 (zDHHC palmitoyltransferase 15)
- ZNF699 (zinc finger protein 699)

Weak evidence from PAR-CLIP, PMID 22100165 (3):
- DRC9 (dynein regulatory complex subunit 9)
- DCAF4 (DDB1 and CUL4 associated factor 4)
- RSF1 (remodeling and spacing factor 1)

Weak evidence from PAR-CLIP, PMID 22291592 (1):
FKBP1C

Weak evidence from PAR-CLIP, PMID 23446348 (11):
- EPS8 (EGFR pathway substrate 8, signaling adaptor)
- FKBP14 (FKBP prolyl isomerase 14)
- HSP90B1 (heat shock protein 90 beta family member 1)
- MAN1A2 (mannosidase alpha class 1A member 2)
- NPM3 (nucleophosmin/nucleoplasmin 3)
- SCD (stearoyl-CoA desaturase)
- SEPTIN2 (septin 2)
- ZFAND6 (zinc finger AN1-type containing 6)
- ZFP69B (ZFP69 zinc finger protein B)
- ZNF440 (zinc finger protein 440)
- ZNF791 (zinc finger protein 791)

Weak evidence from PAR-CLIP, PMID 23592263 (10):
SLC25A25, CAPRIN2, CIAO2A, MIGA2, TNPO1, CBX4, DDX3X, NSD2, PPP2R5E, MRPS14

Weak evidence from PAR-CLIP, PMID 24398324 (9):
ZNF83, TMEM94, DGS2, ZNF781, ZNF669, HSPA1B, ZNF487, ZNF667, ZNF788P

Weak evidence from PAR-CLIP, PMID 26701625 (4):
- ADCY9 (adenylate cyclase 9)
- DCBLD2 (discoidin, CUB and LCCL domain containing 2)
- H1-0 (H1.0 linker histone)
- RPL13A (ribosomal protein L13a)

Weak evidence from PAR-CLIP, PMID 27292025 (6):
PRAMEF15, PRAMEF4, PRAMEF11, CADPS2, PRAMEF9, PRAMEF26

microRNA: hsa-miR-181d-5p
